Caption: Altered neurotransmitter precursor metabolism suggests suppressed ant immunity and increased dopamine during infection and manipulation. Upregulation of enzyme genes converting tyrosine to L-DOPA to dopamine coupled with reduced tyrosine and L-DOPA levels suggest increased concentrations of dopamine during infection, which may, in turn, contribute to manipulated behavior. Additionally, cardol triene may be produced by the fungus to suppress ant immunity by inhibiting melanin synthesis and thereby also increase availability of tyrosine and L-DOPA for dopamine synthesis. Combined with these specific metabolites, phenylalanine and tyrosine metabolism pathway enrichments further implicate these processes in manipulated behavior. Increases in expression and abundance, are indicated by solid lines and red color, decreases by dotted lines and blue color. Metabolites are in rounded rectangles, genes are in rectangles. Annotated metabolites that were not DAMs have gray color, while compounds with white color were not identified in the LC–MS/MS data. Hypothesized links to ant (green) and fungal (orange) phenotypes are given in the shaded circles with connectors associating them with key metabolites. Black arrows are shown when useful for context to indicate that an enzymatic step had a corresponding enzyme gene in either the fungal or ant genome, but it was not a DEG.
Paper: Multiomic interpretation of fungus-infected ant metabolomes during manipulated summit disease. I. Will, et al. Sci Rep. 2023;13:14363. PMC10474057, F4
Pathway figure: Multiomic interpretation of fungus-infected ant metabolomes during manipulated summit disease
